A KEGG ortholog group

Pathways:
  EGFR tyrosine kinase inhibitor resistance (map01521)
  MAPK signaling pathway (map04010)
  ErbB signaling pathway (map04012)
  Calcium signaling pathway (map04020)
  PI3K-Akt signaling pathway (map04151)
  Proteoglycans in cancer (map05205)
  MicroRNAs in cancer (map05206)

Diseases:
  Type 1 diabetes mellitus (H00408)
  Lethal congenital contractural syndrome (H00865)
  Familial visceral neuropathy (H03064)

Functional classification:
  KEGG Orthology (KO) > Brite Hierarchies > Protein families: metabolism > Protein kinases
  Enzymes > 2. Transferases > 2.7  Transferring phosphorus-containing groups > 2.7.10  Protein-tyrosine kinases > 2.7.10.1  receptor protein-tyrosine kinase
  Protein kinases > Receptor tyrosine kinases (RTK) > EGFR family [OT]

Name of this ortholog: receptor tyrosine-protein kinase erbB-3
KEGG ortholog K05084
Symbol: ERBB3, HER3
EC: 2.7.10.1

Genes in model organisms:
  Homo sapiens (human): ERBB3
  Mus musculus (house mouse): Erbb3
  Rattus norvegicus (rat): Erbb3
  Danio rerio (zebrafish): erbb3a, erbb3b

References:
  Kraus MH et al. Isolation and characterization of ERBB3, a third member of the ERBB/epidermal growth factor receptor family: evidence for overexpression in a subset of human mammary tumors. Proc Natl Acad Sci U S A 86:9193-7 (1989) PMID:2687875
